6-Cyano-7-nitroquinoxaline-2,3-dione
Drosophila melanogaster, Comparative Toxicogenomics Database, MeSH D018750

Effects on cell and tissue processes:
- 6-Cyano-7-nitroquinoxaline-2,3-dione affects AMPA glutamate receptor activity, in Muscle Fibers, Skeletal (PMID 22841708)
